moxidectin
Capra hircus, Comparative Toxicogenomics Database, MeSH C027837

Effects on cell and tissue processes:
- [moxidectin results in decreased negative regulation of catalytic activity] which results in decreased carbonate dehydratase activity, in Liver, Cell-Free System (PMID 29131471)
- moxidectin results in decreased negative regulation of catalytic activity, in Liver, Cell-Free System (PMID 29131471)
